Prostaglandins induce early growth response 1 transcription factor mediated microsomal prostaglandin E2 synthase up-regulation for colorectal cancer progression
Prostaglandins induce early growth response 1 transcription factor mediated microsomal prostaglandin E2 synthase up-regulation for colorectal cancer progression. Konstantinos Stamatakis, et al. Oncotarget. 2015 Nov 24;6(37):39941-39959. PMC4741871, Figure 6

Expression of PG pathway genes in vitro, in cells in culture, in vivo, in the tumors extracted from nude mice. Summary from the gene expression data obtained by qRT-PCR for each of the genes of the pathway analyzed, averages of three independent experiments in culture and for the tumors of 4 mice are shown. -: undetectable. *the mRNA levels of these genes were found induced in the EV cells derived tumors as compared to the levels of the EV cells in culture.

Candidate Homo sapiens genes, from OCR of the figure and alias matching: PTGER1, AKR1C3, PTGER3, PTGIS, PTGER4, PTGES3
